GPR139
Class: G protein-coupled receptor
Family: Class A Orphans with emerging pharmacology
Genes: human GPR139; mouse Gpr139; rat Gpr139

Ligands:
- Endogenous: L-phenylalanine (agonist; pKi 3.1; human; PMID 26349500)
- Endogenous: L-phenylalanine (agonist; pEC50 3.5; human; PMID 24826842)
- Endogenous: L-phenylalanine (agonist; pIC50 4.5; human; PMID 26349500)
- Endogenous: L-tryptophan (agonist; pEC50 3.7; human; PMID 24826842)
- Endogenous: L-tryptophan (agonist; pIC50 4.6; human; PMID 26349500)
- Endogenous: L-tryptophan (agonist; pKi 3.1; human; PMID 26349500)
- JNJ-63533054 (agonist; pKi 7.6; human; PMID 26349500)
- LP-360924 (agonist; human; PMID 19525486)
- compound 1a [PMID: 24900311] (agonist, full agonist; pEC50 7.4; human; PMID 24900311)
- zelatriazin (TAK-041) (agonist; pKi 6.9; human; PMID 34260228)
- zelatriazin (TAK-041) (agonist; pEC50 7.7; human; PMID 34260228)
- LP-471756 (antagonist; pIC50 6.2; human; PMID 19525486)
- NCRW0005-F05 (antagonist; pIC50 6.7; human; PMID 26027661)
- NCRW0105-E06 (antagonist; pIC50 6.3; human; PMID 36736525)